L-tryptophan biosynthesis in Citrobacter freundii

Class: Amino-acid biosynthesis

Sub-pathway: L-tryptophan from chorismate
Step 1 of 5: Anthranilate synthase component 1, gene trpE, UniProt P00896, EC 4.1.3.27
  chorismate + L-glutamine = anthranilate + pyruvate + L-glutamate + H(+) [RHEA:21732]
  Cofactors: Mg(2+)
  Regulation: Feedback inhibited by tryptophan.
  Function: Part of a heterotetrameric complex that catalyzes the two-step biosynthesis of anthranilate, an intermediate in the biosynthesis of L-tryptophan. In the first step, the glutamine-binding beta subunit (TrpG) of anthranilate synthase (AS) provides the glutamine amidotransferase activity which generates ammonia as a substrate that, along with chorismate, is used in the second step, catalyzed by the large alpha subunit of AS (TrpE) to produce anthranilate. In the absence of TrpG, TrpE can synthesize anthranilate directly from chorismate and high concentrations of ammonia (By similarity).
